Organism: Pseudomonas paraeruginosa PA7

Subunits
ATP synthase subunit c (atpE, UniProt A6VF37), 10 copies. F(1)F(0) ATP synthase produces ATP from ADP in the presence of a proton or sodium gradient. F-type ATPases consist of two structural domains, F(1) containing the extramembraneous catalytic core and F(0) containing the membrane proton channel, linked together by a central stalk and a peripheral stalk. During catalysis, ATP synthesis in the catalytic domain of F(1) is coupled via a rotary mechanism of the central stalk subunits to proton translocation.
ATP synthase subunit b (atpF, UniProt Q02DF0), 2 copies. F(1)F(0) ATP synthase produces ATP from ADP in the presence of a proton or sodium gradient. F-type ATPases consist of two structural domains, F(1) containing the extramembraneous catalytic core and F(0) containing the membrane proton channel, linked together by a central stalk and a peripheral stalk. During catalysis, ATP synthesis in the catalytic domain of F(1) is coupled via a rotary mechanism of the central stalk subunits to proton translocation.
ATP synthase subunit a (atpB, UniProt A6VF38). Key component of the proton channel; it plays a direct role in the translocation of protons across the membrane.
ATP synthase epsilon chain (atpC, UniProt A6VF31). Produces ATP from ADP in the presence of a proton gradient across the membrane.
ATP synthase subunit delta (atpH, UniProt A6VF35). F(1)F(0) ATP synthase produces ATP from ADP in the presence of a proton or sodium gradient. F-type ATPases consist of two structural domains, F(1) containing the extramembraneous catalytic core and F(0) containing the membrane proton channel, linked together by a central stalk and a peripheral stalk. During catalysis, ATP synthesis in the catalytic domain of F(1) is coupled via a rotary mechanism of the central stalk subunits to proton translocation.
ATP synthase subunit alpha (atpA, UniProt A6VF34), 3 copies, EC 3.6.3.14. Produces ATP from ADP in the presence of a proton gradient across the membrane. The alpha chain is a regulatory subunit.
ATP synthase gamma chain (atpG, UniProt A6VF33). Produces ATP from ADP in the presence of a proton gradient across the membrane. The gamma chain is believed to be important in regulating ATPase activity and the flow of protons through the CF(0) complex.
ATP synthase subunit beta (atpD, UniProt A6VF32), 3 copies, EC 3.6.3.14. Produces ATP from ADP in the presence of a proton gradient across the membrane. The catalytic sites are hosted primarily by the beta subunits.

Reactions catalysed
Adenosine diphosphate + Phosphate + 4 Hydrogen Ion <=> Water + 3 Hydrogen Ion + Adenosine triphosphate

Enzyme or complex: ATP synthase / thiamin triphosphate synthase